ModelSEED biochemistry: compounds

(15Z)-tetracosenamide (cpd38799): formula C24H47NO, charge 0; SMILES CCCCCCCC/C=C\CCCCCCCCCCCCCC(N)=O; InChIKey FXUDPARCGRIVON-KTKRTIGZSA-N; synonyms (15Z)-15-tetracosenamide; (15Z)-tetracos-15-enamide; (Z)-15-tetracosenamide; (Z)-tetracos-15-enamide; cis-15-tetracosenamide; ChEBI 146166; reaction: H2O + (15Z)-tetracosenamide => NH3 + Nervonic acid (rxn55382)
(11Z)-eicosenamide (cpd38800): formula C20H39NO, charge 0; SMILES CCCCCCCC/C=C\CCCCCCCCCC(N)=O; InChIKey LBHQTVBKPMHICN-KTKRTIGZSA-N; synonyms (11Z)-11-eicosenamide; (11Z)-11-icosenamide; (11Z)-icos-11-enamide; (11Z)-icosenamide; (Z)-11-eicosenamide; (Z)-11-icosenamide; (Z)-icos-11-enamide; cis-11-eicosenamide; ChEBI 146167; reaction: H2O + (11Z)-eicosenamide => NH3 + Icosenoic acid (rxn55401)
(6Z)-octadecenamide (cpd38801): formula C18H35NO, charge 0; SMILES CCCCCCCCCCC/C=C\CCCCC(N)=O; InChIKey AWIZWICJDMFGHV-SEYXRHQNSA-N; synonyms (6Z)-6-octadeceneamide; (6Z)-octadec-6-enamide; (Z)-6-octadecenamide; (Z)-octadec-6-enamide; cis-6-octadecenamide; petroselinic acid amide; ChEBI 146168; reaction: H2O + (6Z)-octadecenamide => NH3 + Petroselinic acid (rxn55377)
2,4-dihydroxy 5,6-dimethylbenzaldehyde (cpd38803): formula C9H10O3, charge 0; SMILES Cc1c(O)cc(O)c(C=O)c1C; InChIKey LQIYIUJTJNQJTJ-UHFFFAOYSA-N; synonyms 4,6-dihydroxy-2,3-dimethylbenzaldehyde; 5,6-dimethyl-beta-resorcylaldehyde; 5-methylorcylaldehyde; ChEBI 146173; reaction: ATP + NADPH + H+ + 5-methylorsellinate <=> NADP + PPi + AMP + 2,4-dihydroxy 5,6-dimethylbenzaldehyde (rxn55388)
S-adenosylglutathione (cpd38804): formula C20H27N8O9S, charge -1; SMILES Nc1ncnc2c1ncn2[C@@H]1O[C@H](CSC[C@H](NC(=O)CC[C@H]([NH3+])C(=O)[O-])C(=O)NCC(=O)[O-])[C@@H](O)[C@H]1O; InChIKey YNFYTDQKNCDEAH-WFFDEMFDSA-M; synonyms 5'-deoxyadenosylglutathione; ChEBI 146184; reaction: GSH + adenosylcob(III)alamin + apo-[alkylcobalamin reductase] <=> H+ + S-adenosylglutathione + cob(I)alamin-[alkylcobalamin reductase] (rxn55405)
N-docosanoyl-ethanolamine (cpd38805): formula C24H49NO2, charge 0; SMILES CCCCCCCCCCCCCCCCCCCCCC(=O)NCCO; InChIKey XHFWUECSNJWBJU-UHFFFAOYSA-N; synonyms C22:0 NAE; N-(2-hydroxyethyl)behenamide; N-(2-hydroxyethyl)docosanamide; N-(docosanoyl)-ethanolamine; NAE (22:0); behenamide MEA; behenic acid monoethanolamide; behenic monoethanolamide; ChEBI 146186; reaction: H2O + N-docosanoyl-ethanolamine <=> Aminoethanol + Docosanoate (rxn55403)
N-(15Z-tetracosenoyl)-ethanolamine (cpd38806): formula C26H51NO2, charge 0; SMILES CCCCCCCC/C=C\CCCCCCCCCCCCCC(=O)NCCO; InChIKey LISKWSFNVJTQKH-KTKRTIGZSA-N; synonyms (15Z)-N-(2-hydroxyethyl)-15-tetracosenamide; (15Z)-N-(2-hydroxyethyl)tetracos-15-enamide; (15Z)-tetracosenoyl ethanolamide; (Z)-N-(2-hydroxyethyl)tetracos-15-enamide; C24:1(15Z) NAE; N-(2-hydroxyethyl)-15Z-tetracosenamide; N-(2-hydroxyethyl)-nervonamide; cis-selacholeoyl-ethanolamine; ChEBI 146187; reaction: H2O + N-(15Z-tetracosenoyl)-ethanolamine <=> Aminoethanol + Nervonic acid (rxn55407)
N-(9Z-octadecenoyl)-taurine (cpd38807): formula C20H38NO4S, charge -1; SMILES CCCCCCCC/C=C\CCCCCCCC(=O)NCCS(=O)(=O)[O-]; InChIKey KOGRJTUIKPMZEJ-KTKRTIGZSA-M; synonyms 2-[(1-oxo-9Z-octadecenyl)amino]-ethanesulfonic acid; 2-[(9Z)-octadec-9-enoylamino]ethanesulfonate; 2-[(9Z)-octadec-9-enoylamino]ethanesulfonic acid; 2-{[(9Z)-octadec-9-enoyl]amino}ethane-1-sulfonate; 2-{[(9Z)-octadec-9-enoyl]amino}ethane-1-sulfonic acid; N-oleoyltaurine; C18:1(9Z) NAT(1-); N-(9Z-octadecenoyl)taurine(1-); MetaCyc CPD-25797; ChEBI 146191; reaction: H2O + N-(9Z-octadecenoyl)-taurine <=> Taurine + Oleate (rxn55408)
N-docosanoyl-taurine (cpd38808): formula C24H48NO4S, charge -1; SMILES CCCCCCCCCCCCCCCCCCCCCC(=O)NCCS(=O)(=O)[O-]; InChIKey SAIMYQVCHHQQMU-UHFFFAOYSA-M; synonyms 2-(docosanoylamino)ethane-1-sulfonate; 2-(docosanoylamino)ethanesulfonate; 2-[(1-oxodocosyl)amino]-ethanesulfonate; 2-docosanamidoethane-1-sulfonate; N-docosanoyltaurine; C22:0 NAT(1-); N-docosanoyl-taurine(1-); MetaCyc CPD-25784; ChEBI 146196; reaction: H2O + N-docosanoyl-taurine <=> Taurine + Docosanoate (rxn55410)
N-tricosanoyl-taurine (cpd38809): formula C25H50NO4S, charge -1; SMILES CCCCCCCCCCCCCCCCCCCCCCC(=O)NCCS(=O)(=O)[O-]; InChIKey NNEJCMAQXBYQCD-UHFFFAOYSA-M; synonyms C23:0 NAT(1-); ChEBI 146197; reaction: H2O + N-tricosanoyl-taurine <=> Taurine + tricosanoate (rxn55412)
N-(15Z-tetracosenoyl)-taurine (cpd38810): formula C26H50NO4S, charge -1; SMILES CCCCCCCC/C=C\CCCCCCCCCCCCCC(=O)NCCS(=O)(=O)[O-]; InChIKey QIEYQUYASMRRHE-KTKRTIGZSA-M; synonyms 2-[(15Z)-tetracos-15-enoylamino]ethanesulfonate; 2-{[(15Z)-tetracos-15-enoyl]amino}ethane-1-sulfonate; C24:1(15Z) NAT(1-); ChEBI 146198; reaction: H2O + N-(15Z-tetracosenoyl)-taurine <=> Taurine + Nervonic acid (rxn55411)
(25R)-3-oxocholest-4-en-26-oyl-CoA (cpd38812): formula C48H72N7O18P3S, charge -4; SMILES C[C@H](CCC[C@@H](C)[C@H]1CC[C@H]2[C@@H]3CCC4=CC(=O)CC[C@]4(C)[C@H]3CC[C@]12C)C(=O)SCCNC(=O)CCNC(=O)[C@H](O)C(C)(C)COP(=O)([O-])OP(=O)([O-])OC[C@H]1O[C@@H](n2cnc3c(N)ncnc32)[C@H](O)[C@@H]1OP(=O)([O-])[O-]; InChIKey QHTNQHCVKNUPEI-BKUXIBRWSA-J; synonyms (25R)-3-oxo-cholest-4-en-26-oyl-CoA(4-); (25R)-3-oxo-cholest-4-en-26-oyl-coenzyme A(4-); ChEBI 146202; reaction: (25S)-3-oxocholest-4-en-26-oyl-CoA <=> (25R)-3-oxocholest-4-en-26-oyl-CoA (rxn55414)
2,3,6,8,9-pentahydroxy-3-(2-oxopropyl)-1,2,3,4-tetrahydroanthracen-1-one (cpd38813): formula C17H16O7, charge 0; SMILES CC(=O)CC1(O)Cc2cc3cc(O)cc(O)c3c(O)c2C(=O)C1O; InChIKey HHMCVNYEPCHWIX-UHFFFAOYSA-N; synonyms 2,3,6,8,9-pentahydroxy-3-(2-oxopropyl)-3,4-dihydroanthracen-1(2H)-one; ChEBI 146216; reaction: H+ + 2,3,6,8,9-pentahydroxy-1-oxo-3-(2-oxopropyl)-1,2,3,4-tetrahydroanthracene-2-carboxylate <=> CO2 + 2,3,6,8,9-pentahydroxy-3-(2-oxopropyl)-1,2,3,4-tetrahydroanthracen-1-one (rxn55599)
N(1)-methyl-N(3)-[(3S)-3-amino-3-carboxypropyl]-pseudouridine residue (cpd38815): formula C14H19N3O10PR2, charge -1; SMILES *O[C@H]1[C@@H](O)[C@H](c2cn(C)c(=O)n(CC[C@H]([NH3+])C(=O)[O-])c2=O)O[C@@H]1COP(*)(=O)[O-]; ChEBI 146234
2-[12-hydroperoxy-(5Z,8Z,10E,14Z)-eicosatetraenoyl]-glycerol (cpd38816): formula C23H38O6, charge 0; SMILES CCCCC/C=C\CC(/C=C/C=C\C/C=C\CCCC(=O)OC(CO)CO)OO; InChIKey DRKQAMJEQFTELM-VXBMJZGYSA-N; synonyms 12-hydroperoxy-(5Z,8Z,10E,14Z)-eicosatetraenoyl 2-glyceryl ester; 2-[12-hydroperoxy-(5Z,8Z,10E,14Z)-icosatetraenoyl]-glycerol; ChEBI 146254; reaction: O2 + 2-Arachidonoylglycerol => 2-[12-hydroperoxy-(5Z,8Z,10E,14Z)-eicosatetraenoyl]-glycerol (rxn55423)
6-O-adenylylstreptomycin (cpd38817): formula C31H53N12O18P, charge 2; SMILES C[NH2+][C@@H]1[C@H](O[C@H]2[C@H](O[C@H]3[C@H](O)[C@@H](OP(=O)([O-])OC[C@H]4O[C@@H](n5cnc6c(N)ncnc65)[C@H](O)[C@@H]4O)[C@H]([NH+]=C(N)N)[C@@H](O)[C@@H]3[NH+]=C(N)N)O[C@@H](C)[C@]2(O)C=O)O[C@@H](CO)[C@H](O)[C@H]1O; InChIKey WTARMSKPYZJSQR-ZJVZNLSDSA-P; MetaCyc CPD-23981; ChEBI 146262; reaction: ATP + Streptomycin => PPi + 6-O-adenylylstreptomycin (rxn55424)
1-octadecanoyl-2-(15-hydroxy-(5Z,8Z,11Z,13E)-eicosatetraenoyl)-sn-glycero-3-phosphoethanolamine (cpd38818): formula C43H78NO9P, charge 0; SMILES CCCCCCCCCCCCCCCCCC(=O)OC[C@H](COP(=O)([O-])OCC[NH3+])OC(=O)CCC/C=C\C/C=C\C/C=C\C=C\C(O)CCCCC; InChIKey ICSHQSNRXGUFHT-LWZJHDPASA-N; synonyms 18:0/15-HETE-PE; PE(18:0_20:4(OH)); ChEBI 146277; reaction: H2O + 1-octadecanoyl-2-(15-hydroxy-(5Z,8Z,11Z,13E)-eicosatetraenoyl)-sn-glycero-3-phosphoethanolamine => H+ + 1-acyl-sn-glycero-3-phosphoethanolamine (n-C18:0) + 15-hydroxy-(5Z,8Z,11Z,13E)-eicosatetraenoate (rxn55425)
1-octadecanoyl-2-(15-hydroperoxy-5Z,8Z,11Z,13E-eicosatetraenoyl)-sn-glycero-3-phosphoethanolamine (cpd38819): formula C43H78NO10P, charge 0; SMILES CCCCCCCCCCCCCCCCCC(=O)OC[C@H](COP(=O)([O-])OCC[NH3+])OC(=O)CCC/C=C\C/C=C\C/C=C\C=C\C(CCCCC)OO; InChIKey ILISYDMFRZNALR-LWZJHDPASA-N; synonyms 1-octadecanoyl-2-(15-hydroperoxy-5Z,8Z,11Z,13E-icosatetraenoyl)-sn-glycero-3-phosphoethanolamine zwitterion; 1-stearoyl-2-(15-HPETE)-PE zwitterion; PE(18:0/15-HPETE) zwitterion; ChEBI 146282; reaction: O2 + 1-octadecanoyl-2-(5Z,8Z,11Z,14Z)-eicosatetraenoyl-sn-glycero-3-phosphoethanolamine => 1-octadecanoyl-2-(15-hydroperoxy-5Z,8Z,11Z,13E-eicosatetraenoyl)-sn-glycero-3-phosphoethanolamine (rxn55427)
1-octadecanoyl-2-(15-hydroperoxy-5Z,8Z,11Z,13E-eicosatetraenoyl)-sn-glycero-3-phosphocholine (cpd38820): formula C46H84NO10P, charge 0; SMILES CCCCCCCCCCCCCCCCCC(=O)OC[C@H](COP(=O)([O-])OCC[N+](C)(C)C)OC(=O)CCC/C=C\C/C=C\C/C=C\C=C\C(CCCCC)OO; InChIKey VZVJELKWXFHACO-XVQSNERZSA-N; synonyms 1-octadecanoyl-2-(15-hydroperoxy-5Z,8Z,11Z,13E-icosatetraenoyl)-sn-glycero-3-phosphocholine zwitterion; 1-stearoyl-2-(15-HPETE)-PC zwitterion; PC(18:0/15-HPETE) zwitterion; ChEBI 146283; reaction: O2 + 1-octadecanoyl-2-(5Z,8Z,11Z,14Z-eicosatetraenoyl)-sn-glycero-3-phosphocholine => 1-octadecanoyl-2-(15-hydroperoxy-5Z,8Z,11Z,13E-eicosatetraenoyl)-sn-glycero-3-phosphocholine (rxn55426)
1-octadecanoyl-2-(15-hydroperoxy-5Z,8Z,11Z,13E-eicosatetraenoyl)-sn-glycero-3-phospho-(1D-myo-inositol) (cpd38821): formula C47H82O15P, charge -1; SMILES CCCCCCCCCCCCCCCCCC(=O)OC[C@H](COP(=O)([O-])O[C@@H]1[C@H](O)[C@H](O)[C@@H](O)[C@H](O)[C@H]1O)OC(=O)CCC/C=C\C/C=C\C/C=C\C=C\C(CCCCC)OO; InChIKey GQSFRVKLQCAIJY-QVTLSPDWSA-M; synonyms 1-octadecanoyl-2-(15-hydroperoxy-5Z,8Z,11Z,13E-icosatetraenoyl)-sn-glycero-3-phospho-1D-myo-inositol(1-); 1-stearoyl-2-(15-HpETE)-PI(1-); PI(18:0/15-HpETE)(1-); ChEBI 146284; reaction: O2 + 1-octadecanoyl-2-(5Z,8Z,11Z,14Z-eicosatetraenoyl)-sn-glycero-3-phospho-(1D-myo-inositol) => 1-octadecanoyl-2-(15-hydroperoxy-5Z,8Z,11Z,13E-eicosatetraenoyl)-sn-glycero-3-phospho-(1D-myo-inositol) (rxn55428)
a 1-acyl-2-(15-hydroperoxy-5Z,8Z,11Z,13E-eicosatetraenoyl)-sn-glycero-3-phospho-(1D-myo-inositol) (cpd38822): formula C30H47O15PR, charge -1; SMILES *C(=O)OC[C@H](COP(=O)([O-])O[C@@H]1[C@H](O)[C@H](O)[C@@H](O)[C@H](O)[C@H]1O)OC(=O)CCC/C=C\C/C=C\C/C=C\C=C\C(CCCCC)OO; synonyms 1-acyl-2-(15-HPETE)-PI(1-); 1-acyl-2-(15-hydroperoxy-5Z,8Z,11Z,13E-icosatetraenoyl)-sn-glycero-3-phospho-1D-myo-inositol(1-); ChEBI 146285; reaction: O2 + a 1-acyl-2-(5Z,8Z,11Z,14Z-eicosatetraenoyl)-sn-glycero-3-phospho-(1D-myo-inositol) <=> a 1-acyl-2-(15-hydroperoxy-5Z,8Z,11Z,13E-eicosatetraenoyl)-sn-glycero-3-phospho-(1D-myo-inositol) (rxn55429)
a 1-acyl-2-(8Z,11Z,14Z-eicosatrienoyl)-sn-glycero-3-phospho-(1D-myo-inositol) (cpd38823): formula C30H49O13PR, charge -1; SMILES *C(=O)OC[C@H](COP(=O)([O-])O[C@@H]1[C@H](O)[C@H](O)[C@@H](O)[C@H](O)[C@H]1O)OC(=O)CCCCCC/C=C\C/C=C\C/C=C\CCCCC; synonyms 1-acyl-2-(8Z,11Z,14Z-icosatrienoyl)-sn-glycero-3-phospho-1D-myo-inositol(1-); 1-acyl-2-DGLA-PI(1-); ChEBI 146286; reaction: O2 + a 1-acyl-2-(8Z,11Z,14Z-eicosatrienoyl)-sn-glycero-3-phospho-(1D-myo-inositol) <=> a 1-acyl-2-(15-hydroperoxy-8Z,11Z,13E-eicosatrienoyl)-sn-glycero-3-phospho-(1D-myo-inositol) (rxn55430)
a 1-acyl-2-(15-hydroperoxy-8Z,11Z,13E-eicosatrienoyl)-sn-glycero-3-phospho-(1D-myo-inositol) (cpd38824): formula C30H49O15PR, charge -1; SMILES *C(=O)OC[C@H](COP(=O)([O-])O[C@@H]1[C@H](O)[C@H](O)[C@@H](O)[C@H](O)[C@H]1O)OC(=O)CCCCCC/C=C\C/C=C\C=C\C(CCCCC)OO; synonyms 1-acyl-2-(15-HPETrE)-PI(1-); 1-acyl-2-(15-hydroperoxy-8Z,11Z,13E-icosatrienoyl)-sn-glycero-3-phospho-1D-myo-inositol(1-); ChEBI 146287; reaction: O2 + a 1-acyl-2-(8Z,11Z,14Z-eicosatrienoyl)-sn-glycero-3-phospho-(1D-myo-inositol) <=> a 1-acyl-2-(15-hydroperoxy-8Z,11Z,13E-eicosatrienoyl)-sn-glycero-3-phospho-(1D-myo-inositol) (rxn55430)
8-hydroperoxy-(5Z,9E,11Z,14Z)-eicosatetraenoate (cpd38825): formula C20H31O4, charge -1; SMILES CCCCC/C=C\C/C=C\C=C\C(C/C=C\CCCC(=O)[O-])OO; InChIKey QQUFCXFFOZDXLA-HEJOTXCHSA-M; synonyms (+/-)8-HpETE; (5Z,9E,11Z,14Z)-8-hydroperoxyicosa-5,9,11,14-tetraenoate; 8-HpETE; 8-hydroperoxy-(5Z,9E,11Z,14Z)-icosatetraenoate(1-); MetaCyc 8-HPETE; ChEBI 146288; reaction: O2 + Arachidonate => 8-hydroperoxy-(5Z,9E,11Z,14Z)-eicosatetraenoate (rxn55431)